MNXR163475: sepiapterin reductase (L-erythro-7,8-dihydrobiopterin forming)

Reaction: (6R)-6-lactoyl-5,6,7,8-tetrahydropterin = 6-(1'-Hydroxy-2'-oxopropyl)-tetrahydropterin
Mass and charge balanced.
Compounds:
- (6R)-6-lactoyl-5,6,7,8-tetrahydropterin (MNXM1902; metacycM:6-LACTOYL-5678-TETRAHYDROPTERIN), C9H13N5O3, charge 0, SMILES C[C@H](O)C(=O)[C@H]1CNC2=C(N1)C(=O)NC(N)=N2
- 6-(1'-Hydroxy-2'-oxopropyl)-tetrahydropterin (MNXM814666; keggC:C21640), C9H13N5O3, charge 0, SMILES CC(=O)[C@H](O)C1CNC2=C(N1)C(=O)NC(N)=N2
EC numbers: 1.1.1.153 (sepiapterin reductase (L-erythro-7,8-dihydrobiopterin forming))

The same reaction in each source database:
- KEGG R11762: 6-Lactoyl-5,6,7,8-tetrahydropterin <=> 6-(1'-Hydroxy-2'-oxopropyl)-tetrahydropterin
